Automatic matches of the figure's words to Homo sapiens gene names (unchecked): CDK2, JAK2, STAT3

Caption: Proposed mechanism of senolytic effect induced by nintedanib. Nintedanib-induced senescent cell death is mediated by inhibiting STAT3 activity. Additionally, nintedanib causes cell cycle arrest in nonsenescent cells by regulating CDK2.
Paper: Nintedanib induces senolytic effect via STAT3 inhibition. Hyun-Ji Cho, et al. Cell Death Dis. 2022 Sep;13(9):760. PMC9440251, F6
Pathway figure: Nintedanib induces a senolytic effect in senescent HDFs via JAK2/STAT3 pathway
